MNXR182132: alcohol:quinone oxidoreductase

Reaction: ethanol (MNXM1108092) + ubiquinone-8 (MNXM1368798) = ubiquinol-8 (MNXM191) + acetaldehyde (MNXM75)
Mass and charge balanced.
Compounds:
- ethanol (MNXM1108092; chebi:16236), C2H6O, charge 0, SMILES CCO
- ubiquinone-8 (MNXM1368798; chebi:61683), C49H74O4, charge 0, SMILES COC1=C(OC)C(=O)C(C/C=C(\C)CC/C=C(\C)CC/C=C(\C)CC/C=C(\C)CC/C=C(\C)CC/C=C(\C)CC/C=C(\C)CCC=C(C)C)=C(C)C1=O
- ubiquinol-8 (MNXM191; chebi:61682), C49H76O4, charge 0, SMILES COC1=C(O)C(C)=C(C/C=C(\C)CC/C=C(\C)CC/C=C(\C)CC/C=C(\C)CC/C=C(\C)CC/C=C(\C)CC/C=C(\C)CCC=C(C)C)C(O)=C1OC
- acetaldehyde (MNXM75; chebi:15343), C2H4O, charge 0, SMILES CC=O
EC numbers: 1.1.5.5 (alcohol dehydrogenase (quinone))

The same reaction in each source database:
- ModelSEED rxn37034 (alcohol:quinone oxidoreductase; RXN-11039.c.metaexp.CPD-9956_UBIQUINONE-8; alcohol dehydrogenase (quinone); associated quinohaemoprotein alcohol dehydrogenase; type III ADH): Ethanol + Ubiquinone-8 = Acetaldehyde + Ubiquinol-8
